Predicted human protein complexes, hu.MAP 2.0, confidence level 4 of 5 (1 is the highest)

Complex 05563: NUDT12, NCOA5, LZTR1, KERA, VWA8
Complex 05566: WIPI2, BCAS3, MASTL, PHAF1
Complex 05567: TNFRSF8, CEP57
Complex 05569: SERPINB3, RALB, TPP2, DOK3, CGN
Complex 05572: KIFAP3, KIF3B, KIF3A, KIF3C, TYW3, LYG1
Complex 05573: ZNF428, ZNF576, CHAMP1, POGZ
Complex 05574: SEC61A1, ATP1A3, TM9SF2, ATP1B3, LNPK
Complex 05577: CARHSP1, FSCN1, CPOX, SPR
Complex 05578: EDEM1, MPPE1, ZACN
Complex 05580: KRTAP13-2, NIF3L1
Complex 05581: MACROH2A2, MACROH2A1
Complex 05582: NFE2L2, NFE2L3, NFE2L1, BACH2, MAFF
Complex 05583: ELOB, ASB9, ELOC
Complex 05584: PRDX2, PRDX3, PRDX1, MTRR, RNMT, GCK
Complex 05588: TMEM109, BCAP31, VDAC2, RER1, TSPO
Complex 05594: CLEC4A, UBQLN4, NHERF1, UBQLN1, NUTF2, ACSF3, DHFR
Complex 05595: ZC3HC1, SASS6
Complex 05596: ZC3H15, DRG1
Complex 05600: ZNF511, RAD23A, ZGPAT, TMCO6, LSM5, POLH
Complex 05601: CNPY4, PODN, KERA, CHAD
Complex 05604: FCGR3A, RIOK3, PLAUR
Complex 05605: TGFB1, TGFB3
Complex 05610: TSPAN17, TMEM25, BSCL2, GABRE, CES3
Complex 05611: IMMP2L, CA14
Complex 05613: MAN2A1, VWA8
Complex 05618: PPP1R12B, CDC37L1, EEF2K, AGAP3, FKBP6
Complex 05623: XRCC1, POLB, LIG3, PNKP, APTX
Complex 05627: SPINK5, TFG
Complex 05629: DSG1, DSC1
Complex 05631: FAM241A, EIF2AK3, TMEM258, STT3A, RPN2
Complex 05634: MACO1, LRP12, LMAN1, ST7
Complex 05638: PPP1R16B, PPP1R18, SH2D4A, PPP1CB, SYNPO
Complex 05647: ANKRD39, KLHL24, ARMC5, KLHL8, CUL3
Complex 05649: ADAM32, STAT5B, STAT5A, TLR2
Complex 05654: PRRC2A, LARP4B
Complex 05657: PPP1R12A, DBN1, MYO6, ACTB, MISP, GSN
Complex 05658: ZSCAN18, ZNF396, ZSCAN1, ZNF496, ZNF174, MZF1
Complex 05664: BMERB1, CENPE, BFSP1, BFSP2, NEK2
Complex 05665: AMBRA1, SALL2, HPS1
Complex 05672: LAGE3, NFYB, NFYA, NFYC